MNXR165440: reaction in the MetaNetX namespace

Reaction: a 5'-end diphospho-(purine-ribonucleoside) in mRNA (MNXM1090781) + phosphate (MNXM9) = a 5'-end triphospho-(purine-ribonucleoside) in mRNA (MNXM1090792) + H2O (WATER)
Not balanced or not checked.
Compounds:
- a 5'-end diphospho-(purine-ribonucleoside) in mRNA (MNXM1090781; rheaG:13929)
- phosphate (MNXM9; chebi:43474), HO4P, charge -2, SMILES [H]OP(=O)([O-])[O-]
- a 5'-end triphospho-(purine-ribonucleoside) in mRNA (MNXM1090792; rheaG:13942)
- H2O (WATER; mnx:WATER), H2O, charge 0, SMILES [H]O[H]

The same reaction in each source database:
- Rhea 11008: a 5'-end triphospho-(purine-ribonucleoside) in mRNA + H2O = a 5'-end diphospho-(purine-ribonucleoside) in mRNA + phosphate + H(+)
